Events in order:
1. Molecular initiating event: Increase, TNF [molecular level]
2. Key event: Decrease, GLUT4 [cellular level]
3. Key event: Decrease, Glucose uptake [cellular level]
4. Key event: Abnormal, Glucose homeostasis [organ level]
5. Adverse outcome: Gestational diabetes mellitus [individual level]

Causal links:
- Increase, TNF leads to Decrease, GLUT4 (adjacent, evidence high)
- Decrease, GLUT4 leads to Decrease, Glucose uptake (adjacent, evidence high)
- Decrease, Glucose uptake leads to Abnormal, Glucose homeostasis (adjacent, evidence high)
- Abnormal, Glucose homeostasis leads to Gestational diabetes mellitus (adjacent, evidence high)

Prototypical stressors: Diethylhexyl phthalate

Taxa (evidence): human (high)
Life stages: Pregnancy (high)
Sex: Female (high)

Name: Increased tumor necrosis factor (TNF) leading to increased risk of gestational diabetes mellitus (GDM)
Adverse outcome pathway 431, AOP-Wiki. Short name: Increased TNF leading to GDM

Abstract:
Some epidemiologic studies have found an association between exposure to environmental endocrine disruptors (EDCs) and gestational diabetes mellitus (GDM). There is considerable uncertainty on the effects of EDCs exposure to GDM, which may be decreased if its underlying mechanism becomes clearer. This project aims to construct an AOP of GDM for supporting the investigation of the mechanism between environmental chemicals and GDM.
We chose diethylhexyl phthalate (DEHP), an endocrine disruptor ubiquitous in the environment, as a case study, and developed a preliminary AOP of GDM using a network-based approach. In this AOP, increased tumor necrosis factor (TNF) was identified as the MIE, and three KEs including decreased glucose transporter type 4 (GLUT4) (subcellular KE), decreased glucose uptake (cellular KE), and unbalanced glucose homeostasis (system KE) were selected to connect increased TNF and GDM (AO).
The weight of evidence (WoE) of overall AOP was assessed based on the biological plausibility, empirical support, and evidence supporting essentiality of the KEs and KERs according to the OECD handbook of AOP. As a result, both the biological plausibility and empirical support were rated as “High”, indicating high confidence in this AOP.
This preliminary AOP has the potential to predict the connections between environmental chemicals and GDM, prioritizing the chemical's subsequent molecular mechanism studies. Further efforts will be focused on identifying quantitative relationships of KERs and incorporating other typical chemicals for external validation to increase the confidence of this AOP.